Reaction: 2'-N-Hydroxynocardicin C + 2 Reduced ferredoxin + Oxygen + 2 H+ <=> 2'-N,N-Dihydroxynocardicin C + 2 Oxidized ferredoxin + H2O
KEGG reaction R13424

## Equation
2'-N-Hydroxynocardicin C + 2 Reduced ferredoxin + Oxygen + 2 H+ <=> 2'-N,N-Dihydroxynocardicin C + 2 Oxidized ferredoxin + H2O

## Compounds
  H2O (C00001, H2O)
  Oxygen (C00007, O2)
  H+ (C00080, H)
  Reduced ferredoxin (C00138)
  Oxidized ferredoxin (C00139)
  2'-N-Hydroxynocardicin C (C22982, C23H26N4O9)
  2'-N,N-Dihydroxynocardicin C (C22983, C23H26N4O10)

## Enzymes
  nocardicin C N-oxygenase (EC 1.14.15.43)

## Comment
  the second step of three-step reaction (see R10882, R13423+R13424+R13425)
